N(omega),N(omega)-dimethyl-L-argininium(1+) (Homo sapiens): relations recorded in HumanCyc
These relations were computed from reaction records, so a cited paper may support only one of the underlying steps.

N(omega),N(omega)-dimethyl-L-argininium(1+) is used to produce L-citrulline zwitterion [PMID 18171027, 19663506, 21898353, 37296100]; dimethylaminium.